Curated chemical-gene interactions, Comparative Toxicogenomics Database
Organism: Rattus norvegicus

The compound analog affects the localization of protein:
- Dgat2 (PMID 25164810)

Effects on cell and tissue processes:
- [bisphenol A affects monoacylglycerol metabolic process] which results in increased abundance of the compound, in Liver (PMID 33243495)

Compound: Monoglycerides (MeSH D050178)
